Organism: Bacillus subtilis 168
Source: SubtiWiki functional category

Genes and their functions:
- apt (BSU_27610): purine salvage and interconversion
- argS (BSU_37330): translation
- eno (BSU_33900): enzyme in glycolysis/ gluconeogenesis
- gltX (BSU_00920): translation
- groES (BSU_06020): protein folding and re-folding
- pgk (BSU_33930): enzyme in glycolysis/ gluconeogenesis
- pheS (BSU_28640): translation
- prs (BSU_00510): phosphoribosylpyrophosphate synthesis (biosynthesis of histidine)
- rplB (BSU_01190): translation
- rplC (BSU_01160): translation
- rplE (BSU_01280): translation
- rplF (BSU_01310): translation
- rplK (BSU_01020): translation
- rplN (BSU_01260): translation
- rplR (BSU_01320): translation
- rpsB (BSU_16490): translation
- rpsC (BSU_01220): translation
- rpsD (BSU_29660): translation
- rpsE (BSU_01330): translation
- rpsG (BSU_01110): translation
- rpsH (BSU_01300): translation
- rpsJ (BSU_01150): translation
- rpsM (BSU_01410): translation
- rpsQ (BSU_01250): translation
- rpsS (BSU_01200): translation
- secY (BSU_01360): protein secretion
- truA (BSU_01480): tRNA modification
- tsaD (BSU_05940): tRNA modification
- ftsZ (BSU_15290): has long been considered to be universally conserved. However, recently some Mycoplasma species lacking ftsZ have been found.

This is the category Universally conserved proteins

Parent categories: Groups of genes
